MNXR164082: reaction in the MetaNetX namespace

Reaction: an AmbB non-ribosomal peptide synthase (MNXM1089661) + L-alanyl-5'-AMP (MNXM164863) = L-alanyl-[AmbB non-ribosomal peptide synthase] (MNXM1089769) + H(+) (MNXM1) + AMP (MNXM728294)
Mass and charge balanced.
Compounds:
- an AmbB non-ribosomal peptide synthase (MNXM1089661; metacycM:AmbB), C14H25N3O8PS*2, charge -1, SMILES [*]N[C@@H](COP(=O)([O-])OCC(C)(C)[C@@H](O)C(=O)NCCC(=O)NCCS)C([*])=O
- L-alanyl-5'-AMP (MNXM164863; chebi:144940), C13H19N6O8P, charge 0, SMILES C[C@H]([NH3+])C(=O)OP(=O)([O-])OC[C@H]1O[C@@H](N2C=NC3=C2N=CN=C3N)[C@H](O)[C@@H]1O
- L-alanyl-[AmbB non-ribosomal peptide synthase] (MNXM1089769; metacycM:L-Alanyl-AmbB), C17H31N4O9PS*2, charge 0, SMILES [*]N[C@@H](COP(=O)([O-])OCC(C)(C)[C@@H](O)C(=O)NCCC(=O)NCCSC(=O)[C@H](C)[NH3+])C([*])=O
- H(+) (MNXM1; mnx:PROTON), H, charge 1, SMILES [H+]
- AMP (MNXM728294; chebi:456215), C10H12N5O7P, charge -2, SMILES NC1=NC=NC2=C1N=CN2[C@@H]1O[C@H](COP(=O)([O-])[O-])[C@@H](O)[C@H]1O

The same reaction in each source database:
- MetaCyc RXN-18803: (L-alanyl)adenylate + an AmbB non-ribosomal peptide synthase => L-alanyl-[AmbB non-ribosomal peptide synthase] + AMP + H+
